Levels of identified metabolites and the pathways in which they are produced in the wild-type and pyruvate dehydrogenase kinase deletion strains
The Aspergillus nidulans Pyruvate Dehydrogenase Kinases Are Essential To Integrate Carbon Source Metabolism. Laure Nicolas Annick Ries, et al. G3 (Bethesda). 2018 Jul;8(7):2445-2463. PMC6027865, Figure 7

Levels of identified metabolites and the pathways in which they are produced in the wild-type and pyruvate dehydrogenase kinase deletion strains. A., B. Maps of primary metabolism (glycolysis, TCA cycle and pentose phosphate pathway) showing the average levels of identified pathway-specific metabolites of 4 biological replicates in the wild-type (WT), ΔpkpA, ΔpkpB and ΔpkpC strains when grown for A. 16 h in glucose-rich or for B. 48 h in cellulose-rich medium.
